# growthfactor;hormone
Organism: Homo sapiens
Source: CellPhoneDB, secreted class

Members (6):
IGF2, INHA, INHBA, INHBB, INHBC, INHBE